MNXR172109: reaction in the MetaNetX namespace

Reaction: Bacillithiol-S-bimane + H2O = [Cys]-S-bimane + Glucosamine malate
Not balanced or not checked.
EC numbers: 3.5.1

The same reaction in each source database:
- SABIO-RK 14213: H2O + Bacillithiol-S-bimane = Glucosamine malate + S-Bimanylcysteine
